Vitamin B6 metabolism in an organism that the file does not name
Subsystem of Published model iAN840m, a genome-scale metabolic model of an organism that the file does not name. It holds 1 reaction and 1 gene.
The model file names no subsystems; reactions are grouped by the subsystem or pathway that their identifiers have in BiGG, VMH, KEGG or MetaCyc, so a group may be only a fragment of its pathway.

- O2_O2 + Pyridoxine 5 phosphate ⇌ Hydrogen peroxide + Pyridoxal 5 phosphate in the cytosol. pyridoxine 5' phosphate oxidase, encoded by pdxH.